PhosphatidylserineHpspecific (cpd16110) in ModelSEED biochemistry

BiGG ps_HP

Formed in:
- L-Serine + CDP-DiacylglycerolHpspecific <=> CMP + H+ + PhosphatidylserineHpspecific (rxn11002, EC 2.7.8.8)
Consumed in:
- H+ + PhosphatidylserineHpspecific <=> CO2 + PhosphatidylethanolamineHpspecific (rxn10907, EC 4.1.1.65)